Organism: Escherichia coli K-12 MG1655
EC: 4.2.1.113
General function: Involved in catalytic activity
Specific function: Converts SHCHC to OSB

Reactions
(1R,6R)-6-hydroxy-2-succinylcyclohexa-2,4-diene-1-carboxylate + (1R,6R)-6-Hydroxy-2-succinylcyclohexa-2,4-diene-1-carboxylate => 2-succinylbenzoate + Water + 2-Succinylbenzoate

Pathways
Metabolic pathways (eco01100); Ubiquinone and other terpenoid-quinone biosynthesis (ec00130)

Metabolites
(1R,6R)-6-Hydroxy-2-succinylcyclohexa-2,4-diene-1-carboxylate; 2-Succinylbenzoate; Water

Gene Ontology
Function: binding; carbon-oxygen lyase activity; catalytic activity; cation binding; hydro-lyase activity; ion binding; lyase activity; magnesium ion binding; metal ion binding
Process: fat-soluble vitamin metabolic process; menaquinone biosynthetic process; menaquinone metabolic process; metabolic process; small molecule metabolic process; vitamin K metabolic process; vitamin metabolic process

References
PMID 9278503, PMID 16738553, PMID 10194342, PMID 8335646, PMID 10978150, PMID 9205837

Protein: o-succinylbenzoate synthase (menC, b2261, UniProt P29208); also called OSB synthase, OSBS, 4-(2'-carboxyphenyl)-4-oxybutyric acid synthase, o-succinylbenzoic acid synthase